Pathway figure: Lipopolysaccharide-Induced Model of Neuroinflammation: Mechanisms of Action, Research Application and Future Directions for Its Use
Paper: Lipopolysaccharide-Induced Model of Neuroinflammation: Mechanisms of Action, Research Application and Future Directions for Its Use. Anna Skrzypczak-Wiercioch, et al. Molecules. 2022 Sep;27(17):5481. PMC9457753, F2
Automatic matches of the figure's words to Homo sapiens gene names (unchecked): TLR4, TIRAP, MAL, TRAF6, TAB2, TAB1, CD14, LBP, TICAM1, IRF3, TRAF3, MT-CO2, IRF7, TRPA1, TRPV1, TRPV4, TRPM3, NLRP3

Caption: Mechanisms of molecular response to LPS. A detailed description can be found in the section ‘Cellular recognition of LPS’. Abbreviations: AP-1—activator protein-1; CD14—cluster of differentiation-14; CGRP—calcitonin gene-related peptide; COX-2—cyclooxygenase-2; GSDMD— gasdermin-D; IFN—interferon; IKK—Iκβ kinase complex; IKKi—IKK inducible kinase; IL—interleukin; iNOS—inducible nitric oxide synthase; IRAK—interleukin-1 receptor associated kinase; IRF—interferon regulatory factor; LBP—lipopolysaccharide-binding protein; LPS—lipopolysaccharide; MAL—MyD88—adopter-like protein; MAPK—mitogen-activated protein kinase; MD-2—accessory protein MD-2; MyD88—myeloid differentiation primary response protein; NLRP3—NLR family pyrin domain containing 3; NEMO—NF-κB essential modulator; NF-κB—nuclear factor-κB; NO—nitric oxide; SP—substance P; TAB—TAK1 binding protein; TAK1—transforming growth factor β-activated kinase 1; TBK1—TANK-binding kinase 1; TIR—Toll/IL-1 receptor domain; TIRAP—TIR domain containing adaptor protein; TNF-α—tumor necrosis factor-α; TLR4 —Toll-like receptor 4; TRAF—TNF-receptor associated factor; TRAM—TRIF-related adaptor molecule; TRIF—Toll/interleukin-1-receptor domain-containing adaptor inducing interferon β; TRPA1—transient receptor potential ankyrin 1; TRPM3—transient receptor potential melastatin 3; TRPM8—transient receptor potential melastatin 8; TRPV1—transient receptor potential cation channel subfamily V member 1; TRPV4 - transient receptor potential vanilloid 4. Adapted from ‘TLR Signaling Pathway’, by BioRender.com (2022). Retrieved from https://app.biorender.com/biorender-templates (accessed on 15 July 2022).
